Organism: Homo sapiens

Regulation collected from pathway and interaction resources:
- BIRC6+RPS27A complex activates [this gene product] [SIGNOR; PMID 34199813]
- BIRC6+UBA52 complex activates [this gene product] [SIGNOR; PMID 34199813]
- BIRC6+UBB complex activates [this gene product] [SIGNOR; PMID 34199813]
- BIRC6+UBC complex activates [this gene product] [SIGNOR; PMID 34199813]
- RPS27A+UBE2A complex activates [this gene product] [SIGNOR; PMID 34199813]
- RPS27A+UBE2B complex activates [this gene product] [SIGNOR; PMID 34199813]
- RPS27A+UBE2C complex activates [this gene product] [SIGNOR; PMID 34199813]
- RPS27A+UBE2D1 complex activates [this gene product] [SIGNOR; PMID 34199813]
- RPS27A+UBE2D2 complex activates [this gene product] [SIGNOR; PMID 34199813]
- RPS27A+UBE2D3 complex activates [this gene product] [SIGNOR; PMID 34199813]
- RPS27A+UBE2D4 complex activates [this gene product] [SIGNOR; PMID 34199813]
- RPS27A+UBE2E1 complex activates [this gene product] [SIGNOR; PMID 34199813]
- RPS27A+UBE2E2 complex activates [this gene product] [SIGNOR; PMID 34199813]
- RPS27A+UBE2E3 complex activates [this gene product] [SIGNOR; PMID 34199813]
- RPS27A+UBE2G1 complex activates [this gene product] [SIGNOR; PMID 34199813]
- RPS27A+UBE2G2 complex activates [this gene product] [SIGNOR; PMID 34199813]
- RPS27A+UBE2H complex activates [this gene product] [SIGNOR; PMID 34199813]
- RPS27A+UBE2I complex activates [this gene product] [SIGNOR; PMID 34199813]
- RPS27A+UBE2J1 complex activates [this gene product] [SIGNOR; PMID 34199813]
- RPS27A+UBE2J2 complex activates [this gene product] [SIGNOR; PMID 34199813]
- RPS27A+UBE2K complex activates [this gene product] [SIGNOR; PMID 34199813]
- RPS27A+UBE2L3 complex activates [this gene product] [SIGNOR; PMID 34199813]
- RPS27A+UBE2L5 complex activates [this gene product] [SIGNOR; PMID 34199813]
- RPS27A+UBE2L6 complex activates [this gene product] [SIGNOR; PMID 34199813]
- RPS27A+UBE2M complex activates [this gene product] [SIGNOR; PMID 34199813]
- RPS27A+UBE2N complex activates [this gene product] [SIGNOR; PMID 34199813]
- RPS27A+UBE2NL complex activates [this gene product] [SIGNOR; PMID 34199813]
- RPS27A+UBE2Q1 complex activates [this gene product] [SIGNOR; PMID 34199813]
- RPS27A+UBE2Q2 complex activates [this gene product] [SIGNOR; PMID 34199813]
- RPS27A+UBE2R2 complex activates [this gene product] [SIGNOR; PMID 34199813]
- RPS27A+UBE2S complex activates [this gene product] [SIGNOR; PMID 34199813]
- RPS27A+UBE2T complex activates [this gene product] [SIGNOR; PMID 34199813]
- RPS27A+UBE2U complex activates [this gene product] [SIGNOR; PMID 34199813]
- RPS27A+UBE2V1 complex activates [this gene product] [SIGNOR; PMID 34199813]
- RPS27A+UBE2V2 complex activates [this gene product] [SIGNOR; PMID 34199813]
- RPS27A+UBE2W complex activates [this gene product] [SIGNOR; PMID 34199813]
- RPS27A+UBE2Z complex activates [this gene product] [SIGNOR; PMID 34199813]
- UBA52+UBE2A complex activates [this gene product] [SIGNOR; PMID 34199813]
- UBA52+UBE2B complex activates [this gene product] [SIGNOR; PMID 34199813]
- UBA52+UBE2C complex activates [this gene product] [SIGNOR; PMID 34199813]
- UBA52+UBE2D1 complex activates [this gene product] [SIGNOR; PMID 34199813]
- UBA52+UBE2D2 complex activates [this gene product] [SIGNOR; PMID 34199813]
- UBA52+UBE2D3 complex activates [this gene product] [SIGNOR; PMID 34199813]
- UBA52+UBE2D4 complex activates [this gene product] [SIGNOR; PMID 34199813]
- UBA52+UBE2E1 complex activates [this gene product] [SIGNOR; PMID 34199813]
- UBA52+UBE2E2 complex activates [this gene product] [SIGNOR; PMID 34199813]
- UBA52+UBE2E3 complex activates [this gene product] [SIGNOR; PMID 34199813]
- UBA52+UBE2G1 complex activates [this gene product] [SIGNOR; PMID 34199813]
- UBA52+UBE2G2 complex activates [this gene product] [SIGNOR; PMID 34199813]
- UBA52+UBE2H complex activates [this gene product] [SIGNOR; PMID 34199813]
- UBA52+UBE2I complex activates [this gene product] [SIGNOR; PMID 34199813]
- UBA52+UBE2J1 complex activates [this gene product] [SIGNOR; PMID 34199813]
- UBA52+UBE2J2 complex activates [this gene product] [SIGNOR; PMID 34199813]
- UBA52+UBE2K complex activates [this gene product] [SIGNOR; PMID 34199813]
- UBA52+UBE2L3 complex activates [this gene product] [SIGNOR; PMID 34199813]
- UBA52+UBE2L5 complex activates [this gene product] [SIGNOR; PMID 34199813]
- UBA52+UBE2L6 complex activates [this gene product] [SIGNOR; PMID 34199813]
- UBA52+UBE2M complex activates [this gene product] [SIGNOR; PMID 34199813]
- UBA52+UBE2N complex activates [this gene product] [SIGNOR; PMID 34199813]
- UBA52+UBE2NL complex activates [this gene product] [SIGNOR; PMID 34199813]
- UBA52+UBE2Q1 complex activates [this gene product] [SIGNOR; PMID 34199813]
- UBA52+UBE2Q2 complex activates [this gene product] [SIGNOR; PMID 34199813]
- UBA52+UBE2R2 complex activates [this gene product] [SIGNOR; PMID 34199813]
- UBA52+UBE2S complex activates [this gene product] [SIGNOR; PMID 34199813]
- UBA52+UBE2T complex activates [this gene product] [SIGNOR; PMID 34199813]
- UBA52+UBE2U complex activates [this gene product] [SIGNOR; PMID 34199813]
- UBA52+UBE2V1 complex activates [this gene product] [SIGNOR; PMID 34199813]
- UBA52+UBE2V2 complex activates [this gene product] [SIGNOR; PMID 34199813]
- UBA52+UBE2W complex activates [this gene product] [SIGNOR; PMID 34199813]
- UBA52+UBE2Z complex activates [this gene product] [SIGNOR; PMID 34199813]
- UBB+UBE2A complex activates [this gene product] [SIGNOR; PMID 34199813]
- UBB+UBE2B complex activates [this gene product] [SIGNOR; PMID 34199813]
- UBB+UBE2C complex activates [this gene product] [SIGNOR; PMID 34199813]
- UBB+UBE2D1 complex activates [this gene product] [SIGNOR; PMID 34199813]
- UBB+UBE2D2 complex activates [this gene product] [SIGNOR; PMID 34199813]
- UBB+UBE2D3 complex activates [this gene product] [SIGNOR; PMID 34199813]
- UBB+UBE2D4 complex activates [this gene product] [SIGNOR; PMID 34199813]
- UBB+UBE2E1 complex activates [this gene product] [SIGNOR; PMID 34199813]
- UBB+UBE2E2 complex activates [this gene product] [SIGNOR; PMID 34199813]
- UBB+UBE2E3 complex activates [this gene product] [SIGNOR; PMID 34199813]
- UBB+UBE2G1 complex activates [this gene product] [SIGNOR; PMID 34199813]
- UBB+UBE2G2 complex activates [this gene product] [SIGNOR; PMID 34199813]
- UBB+UBE2H complex activates [this gene product] [SIGNOR; PMID 34199813]
- UBB+UBE2I complex activates [this gene product] [SIGNOR; PMID 34199813]
- UBB+UBE2J1 complex activates [this gene product] [SIGNOR; PMID 34199813]
- UBB+UBE2J2 complex activates [this gene product] [SIGNOR; PMID 34199813]
- UBB+UBE2K complex activates [this gene product] [SIGNOR; PMID 34199813]
- UBB+UBE2L3 complex activates [this gene product] [SIGNOR; PMID 34199813]
- UBB+UBE2L5 complex activates [this gene product] [SIGNOR; PMID 34199813]
- UBB+UBE2L6 complex activates [this gene product] [SIGNOR; PMID 34199813]
- UBB+UBE2M complex activates [this gene product] [SIGNOR; PMID 34199813]
- UBB+UBE2N complex activates [this gene product] [SIGNOR; PMID 34199813]
- UBB+UBE2NL complex activates [this gene product] [SIGNOR; PMID 34199813]
- UBB+UBE2Q1 complex activates [this gene product] [SIGNOR; PMID 34199813]
- UBB+UBE2Q2 complex activates [this gene product] [SIGNOR; PMID 34199813]
- UBB+UBE2R2 complex activates [this gene product] [SIGNOR; PMID 34199813]
- UBB+UBE2S complex activates [this gene product] [SIGNOR; PMID 34199813]
- UBB+UBE2T complex activates [this gene product] [SIGNOR; PMID 34199813]
- UBB+UBE2U complex activates [this gene product] [SIGNOR; PMID 34199813]
- UBB+UBE2V1 complex activates [this gene product] [SIGNOR; PMID 34199813]
- UBB+UBE2V2 complex activates [this gene product] [SIGNOR; PMID 34199813]
- UBB+UBE2W complex activates [this gene product] [SIGNOR; PMID 34199813]
- UBB+UBE2Z complex activates [this gene product] [SIGNOR; PMID 34199813]
- UBC+UBE2A complex activates [this gene product] [SIGNOR; PMID 34199813]
- UBC+UBE2B complex activates [this gene product] [SIGNOR; PMID 34199813]
- UBC+UBE2C complex activates [this gene product] [SIGNOR; PMID 34199813]
- UBC+UBE2D1 complex activates [this gene product] [SIGNOR; PMID 34199813]
- UBC+UBE2D2 complex activates [this gene product] [SIGNOR; PMID 34199813]
- UBC+UBE2D3 complex activates [this gene product] [SIGNOR; PMID 34199813]
- UBC+UBE2D4 complex activates [this gene product] [SIGNOR; PMID 34199813]
- UBC+UBE2E1 complex activates [this gene product] [SIGNOR; PMID 34199813]
- UBC+UBE2E2 complex activates [this gene product] [SIGNOR; PMID 34199813]
- UBC+UBE2E3 complex activates [this gene product] [SIGNOR; PMID 34199813]
- UBC+UBE2G1 complex activates [this gene product] [SIGNOR; PMID 34199813]
- UBC+UBE2G2 complex activates [this gene product] [SIGNOR; PMID 34199813]
- UBC+UBE2H complex activates [this gene product] [SIGNOR; PMID 34199813]
- UBC+UBE2I complex activates [this gene product] [SIGNOR; PMID 34199813]
- UBC+UBE2J1 complex activates [this gene product] [SIGNOR; PMID 34199813]
- UBC+UBE2J2 complex activates [this gene product] [SIGNOR; PMID 34199813]
- UBC+UBE2K complex activates [this gene product] [SIGNOR; PMID 34199813]
- UBC+UBE2L3 complex activates [this gene product] [SIGNOR; PMID 34199813]
- UBC+UBE2L5 complex activates [this gene product] [SIGNOR; PMID 34199813]
- UBC+UBE2L6 complex activates [this gene product] [SIGNOR; PMID 34199813]
- UBC+UBE2M complex activates [this gene product] [SIGNOR; PMID 34199813]
- UBC+UBE2N complex activates [this gene product] [SIGNOR; PMID 34199813]
- UBC+UBE2NL complex activates [this gene product] [SIGNOR; PMID 34199813]
- UBC+UBE2Q1 complex activates [this gene product] [SIGNOR; PMID 34199813]
- UBC+UBE2Q2 complex activates [this gene product] [SIGNOR; PMID 34199813]
- UBC+UBE2R2 complex activates [this gene product] [SIGNOR; PMID 34199813]
- UBC+UBE2S complex activates [this gene product] [SIGNOR; PMID 34199813]
- UBC+UBE2T complex activates [this gene product] [SIGNOR; PMID 34199813]
- UBC+UBE2U complex activates [this gene product] [SIGNOR; PMID 34199813]
- UBC+UBE2V1 complex activates [this gene product] [SIGNOR; PMID 34199813]
- UBC+UBE2V2 complex activates [this gene product] [SIGNOR; PMID 34199813]
- UBC+UBE2W complex activates [this gene product] [SIGNOR; PMID 34199813]
- UBC+UBE2Z complex activates [this gene product] [SIGNOR; PMID 34199813]

Intercellular roles and location: intracellular

Target: MEX3D
Identifier: Q86XN8
Protein name: RNA-binding protein MEX3D